Protein: Kcna2 (potassium voltage-gated channel subfamily A member 2)
Species: Rattus norvegicus
Database: PhosphoSitePlus regulatory sites
Protein type: Channel, potassium; Membrane protein, integral; Membrane protein, multi-pass
UniProt: P63142

Modified sites with a known effect (4):
- S440 phosphorylation: TSCPKIPsSPDLKKS | function: intracellular localization | PMID 18056633
- S441 phosphorylation: SCPKIPSsPDLKKSR | function: intracellular localization | PMID 18056633
- S449 phosphorylation: PDLKKSRsASTISKS | function: intracellular localization; phosphorylation | note: reduces phosphorylation on S440/S441 | PMID 18056633
- Y458 phosphorylation: STISKSDyMEIQEGV | function: activity, induced; molecular association, regulation | process: signaling pathway regulation | protein binding: MBP (induced); CNTN2 (induced) | PMID 21602278
